Pathway: heme O biosynthesis
Organism: Opitutus terrae (strain DSM 11246 / JCM 15787 / PB90-1)

Class: Porphyrin-containing compound metabolism

Sub-pathway: heme O from protoheme
Step 1 of 1: Protoheme IX farnesyltransferase, gene ctaB (Oter_2075), UniProt B1ZMT0, EC 2.5.1.141
  heme b + (2E,6E)-farnesyl diphosphate + H2O = Fe(II)-heme o + diphosphate [RHEA:28070]
  Location: Cell inner membrane; Multi-pass membrane protein
  Evidence for the pathway: by sequence model
